Vmn1r49 (MGI:MGI:1344384)
GO-CAM causal activity model. Organism: Mus musculus.

Annotated activities:
- Vmn1r49 acts causally upstream of or within sensory perception of chemical stimulus [PMID 11116090]
- Vmn1r49 has signaling receptor activity [PMID 11116090]